Automatic matches of the figure's words to Homo sapiens gene names (unchecked): TP53, MTOR, PRKAG2, PRKAA1, PRKAA2, PRKAB1, PRKAB2, PRKAG1, PRKAG3, BCL2

Caption: The p53/AMPK/mTOR signaling pathway of AR in the treatment of lung cancer by preliminary prediction.
Paper: An Integrated Strategy for Effective-Component Discovery of Astragali Radix in the Treatment of Lung Cancer. Bing Yang, et al. Front Pharmacol. 2020;11:580978. PMC7898675, F7
Pathway figure: P53/AMPK/mTOR signaling pathway of AR in the treatment of lung cancer by preliminary prediction
